Optogenetic approaches to evaluate striatal function in animal models of Parkinson disease
Optogenetic approaches to evaluate striatal function in animal models of Parkinson disease. Krystal L. Parker, et al. Dialogues Clin Neurosci. 2016 Mar;18(1):99-107. PMC4826776, F3

In Parkinson disease, dopamine arising from the substantia nigra pars compacta is thought to activate D1-expressing striatal medium spiny neurons of the direct pathway (red lines) and to inhibit D2-expressing striatal neurons of the indirect pathway (blue lines). The output nuclei globus pallidus interna and substantia nigra pars reticulata project to the thalamus, which in turn sends efferents that complete the cortico-basal ganglia-thalamo-cortical loop. In Parkinson disease, degeneration of nigral neurons reduces dopamine-receptor stimulation in striatal medium spiny neurons. The imbalance between direct and indirect pathways results in abnormal activation of output nuclei and overinhibition of thalamic neurons projecting to the cortex. DA, dopamine; GPe, globus pallidus externa; GPi, globus pallidus interna; SNc, substantia nigra pars compacta; SNr, substantia nigra pars reticulata; STN, subthalamic nucleus. Reproduced from reference 29: Calabresi P, Picconi B, Tozzi A, Ghiglieri V, Di Filippo M. Direct and indirect pathways of basal ganglia: a critical reappraisal. Nat Neurosci. 2014;17(8):1022-1030. Copyright © Nature Publishing Group, 2014.

Candidate Homo sapiens genes, from OCR of the figure and alias matching: EEF1A2, GYPE, GPI
